MNXR156337: 2 methyl butanoic acid exchange

Reaction: 2 methyl butanoic acid [side 1] = 2 methyl butanoic acid [side 2]
Mass and charge balanced. Transport between compartments.
Compounds:
- 2 methyl butanoic acid (MNXM1091714; biggM:2mba)

The same reaction in each source database:
- BiGG EX_2mba_e (2 methyl butanoic acid exchange): 2 methyl butanoic acid [model boundary] = 2 methyl butanoic acid [extracellular]
